Left side:
- Fe(III)-[N-(2,3-dihydroxybenzoyl)-L-serine]3: CHEBI:143011; formula C30H22FeN3O16, charge -4; SMILES O=C1N[C@H](C(=O)[O-])COC(=O)[C@@H]2COC(=O)[C@H](CO)NC(=O)c3cccc4c3O[Fe-3]35(Oc6cccc1c6O3)(O4)Oc1cccc(c1O5)C(=O)N2
- H2O [water]: CHEBI:15377; formula H2O, charge 0; SMILES O
- H(+) [hydron]: CHEBI:15378; formula H, charge 1; SMILES [H+]
Right side:
- Fe(III)-[N-(2,3-dihydroxybenzoyl)-L-serine]2: CHEBI:143012; formula C20H15FeN2O11, charge -2; SMILES O=C1N[C@H](C(=O)[O-])COC(=O)[C@H](CO)NC(=O)c2cccc3c2O[Fe-]2(Oc4cccc1c4O2)O3
- N-(2,3-dihydroxybenzoyl)-L-serine [N-(2,3-dihydroxybenzoyl)-L-serinate]: CHEBI:58154; formula C10H10NO6, charge -1; SMILES O=C(N[C@@H](CO)C(=O)[O-])c1cccc(O)c1O
Reaction SMILES (left to right): O=C1N[C@H](C(=O)[O-])COC(=O)[C@@H]2COC(=O)[C@H](CO)NC(=O)C3=C4O[Fe-3]56(OC7=CC=CC1=C7O5)(OC4=CC=C3)OC1=CC=CC(=C1O6)C(=O)N2.[H]O[H].[H+]>>O=C1N[C@H](C(=O)[O-])COC(=O)[C@H](CO)NC(=O)C2=C3O[Fe-]4(OC5=CC=CC1=C5O4)OC3=CC=C2.O=C(N[C@@H](CO)C(=O)[O-])C1=CC=CC(O)=C1O
Status: approved, chemically balanced.

Enzymes curated in Swiss-Prot (5 proteins, 5 organisms):
- Escherichia coli (strain K12): fes, Iron(III) enterobactin esterase (P13039; physiological direction left-to-right; experimental; PMID:8148617)
- Pseudomonas aeruginosa (strain ATCC 15692 / DSM 22644 / CIP 104116 / JCM 14847 / LMG 12228 / 1C / PRS 101 / PAO1): pfeE, Iron(III) enterobactin esterase (Q9I0F2; physiological direction left-to-right; experimental; PMID:30086222)
- Dickeya dadantii (strain 3937) (Erwinia chrysanthemi (strain 3937)): fes, Iron(III) enterobactin esterase (O51900; physiological direction left-to-right; by similarity)
- Escherichia coli O6:H1 (strain CFT073 / ATCC 700928 / UPEC): fes, Iron(III) enterobactin esterase (A0A0H2V760; physiological direction left-to-right; by similarity)
- Yersinia enterocolitica: fes, Iron(III) enterobactin esterase (Q56855; physiological direction left-to-right; by similarity)

Literature: PMID:1534808, PMID:3040679, PMID:4330269, PMID:150859, PMID:8148617, PMID:30086222

These participants make up RHEA:59260: Fe(III)-[N-(2,3-dihydroxybenzoyl)-L-serine]3 + H2O + H(+) = Fe(III)-[N-(2,3-dihydroxybenzoyl)-L-serine]2 + N-(2,3-dihydroxybenzoyl)-L-serine
Cross-references: EcoCyc RXN-20023; MetaCyc RXN-20023
Comment: RHEA:59260 part of RHEA:30111
